MNXR143957: reaction in the MetaNetX namespace

Reaction: 5-(hydroxymethyl)cytosine + alpha-D-ribofuranose 5-phosphate = 5-hydroxymethylcytidine 5'-phosphate + 2 H(+) + H2O
Mass and charge balanced.
EC numbers: 3.2.2; 3.2.2.-

The same reaction in each source database:
- MetaCyc RXN-15912: 5-hydroxymethylcytidine 5'-phosphate + H2O => 5-hydroxymethylcytosine + D-ribofuranose 5-phosphate
- ModelSEED rxn41419: H2O + 5-hydroxymethylcytidine 5'-phosphate = ribose-5-phosphate + 5-hydroxymethylcytosine
